One subsystem of Capuani2015 - Human Core Catabolic Network (BioModels MODEL1506170000), a genome-scale metabolic model of Homo sapiens: 4 reactions and 7 genes.

reaction | equation | compartment | EC | gene rule | PMID
glutaminase (mitochondrial) | L-Glutamine + H2O → L-Glutamate + Ammonium | model | 3.5.1.2 | (2744.1) or (27165.2) or (27165.1) | -
L-alanine transaminase | 2-Oxoglutarate + L-Alanine ⇌ L-Glutamate + Pyruvate | model | 2.6.1.2 | (2875.1) or (84706.1) | -
glutamate dehydrogenase (NAD) (mitochondrial) | L-Glutamate + H2O + NAD+ ⇌ 2-Oxoglutarate + H+ + NADH + Ammonium | model | 1.4.1.2 | (2747.1) or (2746.1) | -
glutamate dehydrogenase (NADP), mitochondrial | L-Glutamate + H2O + NADP+ → 2-Oxoglutarate + H+ + NADPH + Ammonium | model | 1.4.1.4 | (2747.1) or (2746.1) | -

Subsystem: Glutamate metabolism